# chlorophyllide-a:NADP+ 7,8-oxidoreductase
KEGG reaction R03845

Equation
Chlorophyllide + NADP+ <=> Protochlorophyllide + NADPH + H+

Compounds
NADPH (C00005, C21H30N7O17P3)
NADP+ (C00006, C21H29N7O17P3)
H+ (C00080, H)
Chlorophyllide (C02139, C35H34MgN4O5)
Protochlorophyllide (C02880, C35H32MgN4O5)

Substrate-product pairs
NADPH / NADP+ (RC00001)
Chlorophyllide / Protochlorophyllide (RC01008)

Pathways
Porphyrin metabolism (map00860)
Metabolic pathways (map01100)
Biosynthesis of secondary metabolites (map01110)

Enzymes
protochlorophyllide reductase (EC 1.3.1.33)

Orthologs
protochlorophyllide reductase (por, K00218): Arabidopsis POR_C, PORB, PORA

Cross-references
RHEA: 11135
